Organism: Homo sapiens

Ligands in cell-cell communication lists:
1. ECM1 (Extracellular matrix protein 1): listed by EMBRACE (via LIANA), LRdb, NicheNet v2, OmniPath ligrecextra, Ramilowski 2015, iTALK; putative
2. HHIPL2 (HHIP-like protein 2): listed by EMBRACE (via LIANA), LRdb, NicheNet v2, OmniPath ligrecextra, Ramilowski 2015, iTALK; putative
3. LTA (Lymphotoxin-alpha): listed by EMBRACE (via LIANA), LRdb, OmniPath ligrecextra, Ramilowski 2015, iTALK; putative

Receptor: CACHD1
Protein name: VWFA and cache domain-containing protein 1